GRK2 (G protein-coupled receptor kinase 2)
Bos taurus, PhosphoSitePlus regulatory sites

Protein type: EC 2.7.11.15; KINASE; Kinase, protein; Protein kinase, AGC; Protein kinase, Ser/Thr (non-receptor)
UniProt: P21146

Modified sites with a known effect (5):
- Y13 phosphorylation: AVLADVSyLMAMEKS | function: enzymatic activity, induced | PMID 18463167
- Y86 phosphorylation: AKPLVEFyEEIKKYE | domain RGS | function: enzymatic activity, induced | PMID 18463167
- Y92 phosphorylation: FYEEIKKyEKLETEE | domain RGS | function: enzymatic activity, induced | PMID 18463167
- S670 phosphorylation: KMKNKPRsPVVELSK | function: activity, inhibited | PMID 10574913
- S685 phosphorylation: VPLIQRGsANGL___ | function: molecular association, regulation; intracellular localization | protein binding: ADRB2 (induced); DOR-1 (induced) | note: at the plasma membrane | PMID 11278469; 28381559
